taurocholate + L-serine = L-serocholate + taurine
Rhea reaction RHEA:79143

Participants:
- taurocholate: CHEBI:36257; formula C26H44NO7S, charge -1; SMILES C[C@H](CCC(=O)NCCS(=O)(=O)[O-])[C@H]1CC[C@H]2[C@@H]3[C@H](O)C[C@@H]4C[C@H](O)CC[C@]4(C)[C@H]3C[C@H](O)[C@]12C
- L-serine [L-serine zwitterion]: CHEBI:33384; formula C3H7NO3, charge 0; SMILES [NH3+][C@@H](CO)C(=O)[O-]
- L-serocholate: CHEBI:229711; formula C27H44NO7, charge -1; SMILES C[C@H](CCC(=O)N[C@@H](CO)C(=O)[O-])[C@H]1CC[C@H]2[C@@H]3[C@H](O)C[C@@H]4C[C@H](O)CC[C@]4(C)[C@H]3C[C@H](O)[C@]12C
- taurine [taurine zwitterion]: CHEBI:507393; formula C2H7NO3S, charge 0; SMILES [NH3+]CCS(=O)(=O)[O-]
Reaction SMILES (left to right): [H][C@@]12C[C@H](O)CC[C@]1(C)[C@@]1([H])C[C@H](O)[C@@]3(C)[C@@]([H])(CC[C@]3([H])[C@H](C)CCC(=O)NCCS(=O)(=O)[O-])[C@]1([H])[C@H](O)C2.[NH3+][C@@H](CO)C(=O)[O-]>>[H][C@@]12C[C@H](O)CC[C@]1(C)[C@@]1([H])C[C@H](O)[C@@]3(C)[C@@]([H])(CC[C@]3([H])[C@H](C)CCC(=O)N[C@@H](CO)C(=O)[O-])[C@]1([H])[C@H](O)C2.[NH3+]CCS(=O)(=O)[O-]
Status: approved, chemically balanced.
Specific form of: an L-alpha-amino acid + taurocholate = an N-choloyl-L-alpha-amino acid + taurine (RHEA:79091)

Enzymes curated in Swiss-Prot (3 proteins, 3 organisms):
- Bifidobacterium longum subsp. longum (strain ATCC 15707 / DSM 20219 / JCM 1217 / NCTC 11818 / E194b): bsh, Bile salt hydrolase/transferase (P0DXD2; physiological direction left-to-right; experimental; PMID:38326609)
- Bifidobacterium animalis subsp. lactis (strain AD011): bsh, Bile salt hydrolase/transferase (B8DUI5; physiological direction left-to-right; by similarity)
- Bifidobacterium longum: bsh, Bile salt hydrolase/transferase (Q9KK62; physiological direction left-to-right; by similarity)

Literature: PMID:38326609
